alpha-pinene (part 19 of 25)
Homo sapiens, Comparative Toxicogenomics Database, MeSH C005451

- [Acrolein co-treated with methacrylaldehyde co-treated with alpha-pinene co-treated with Ozone] results in increased oxidation of SCYL1 mRNA (PMID 32699268)
- [Air Pollutants results in increased abundance of [Acrolein co-treated with methacrylaldehyde co-treated with alpha-pinene co-treated with Ozone]] which results in increased oxidation of SCYL1 mRNA (PMID 32699268)
- [Acrolein co-treated with methacrylaldehyde co-treated with alpha-pinene co-treated with Ozone] results in increased oxidation of SDC1 mRNA (PMID 32699268)
- [Air Pollutants results in increased abundance of [Acrolein co-treated with methacrylaldehyde co-treated with alpha-pinene co-treated with Ozone]] which results in increased oxidation of SDC1 mRNA (PMID 32699268)
- [Acrolein co-treated with methacrylaldehyde co-treated with alpha-pinene co-treated with Ozone] results in decreased expression of SDCBP mRNA (PMID 32699268)
- [Air Pollutants results in increased abundance of [Acrolein co-treated with methacrylaldehyde co-treated with alpha-pinene co-treated with Ozone]] which results in decreased expression of SDCBP mRNA (PMID 32699268)
- [Acrolein co-treated with methacrylaldehyde co-treated with alpha-pinene co-treated with Ozone] results in increased oxidation of SDCCAG8 mRNA (PMID 32699268)
- [Air Pollutants results in increased abundance of [Acrolein co-treated with methacrylaldehyde co-treated with alpha-pinene co-treated with Ozone]] which results in increased oxidation of SDCCAG8 mRNA (PMID 32699268)
- [Acrolein co-treated with methacrylaldehyde co-treated with alpha-pinene co-treated with Ozone] results in increased oxidation of SDF4 mRNA (PMID 32699268)
- [Air Pollutants results in increased abundance of [Acrolein co-treated with methacrylaldehyde co-treated with alpha-pinene co-treated with Ozone]] which results in increased oxidation of SDF4 mRNA (PMID 32699268)
- [Acrolein co-treated with methacrylaldehyde co-treated with alpha-pinene co-treated with Ozone] results in decreased expression of SDHA mRNA (PMID 32699268)
- [Air Pollutants results in increased abundance of [Acrolein co-treated with methacrylaldehyde co-treated with alpha-pinene co-treated with Ozone]] which results in decreased expression of SDHA mRNA (PMID 32699268)
- [Acrolein co-treated with methacrylaldehyde co-treated with alpha-pinene co-treated with Ozone] results in decreased expression of SDHB mRNA (PMID 32699268)
- [Air Pollutants results in increased abundance of [Acrolein co-treated with methacrylaldehyde co-treated with alpha-pinene co-treated with Ozone]] which results in decreased expression of SDHB mRNA (PMID 32699268)
- [Acrolein co-treated with methacrylaldehyde co-treated with alpha-pinene co-treated with Ozone] results in increased oxidation of SEC14L1 mRNA (PMID 32699268)
- [Air Pollutants results in increased abundance of [Acrolein co-treated with methacrylaldehyde co-treated with alpha-pinene co-treated with Ozone]] which results in increased oxidation of SEC14L1 mRNA (PMID 32699268)
- [Acrolein co-treated with methacrylaldehyde co-treated with alpha-pinene co-treated with Ozone] results in increased oxidation of SEC16A mRNA (PMID 32699268)
- [Air Pollutants results in increased abundance of [Acrolein co-treated with methacrylaldehyde co-treated with alpha-pinene co-treated with Ozone]] which results in increased oxidation of SEC16A mRNA (PMID 32699268)
- [Acrolein co-treated with methacrylaldehyde co-treated with alpha-pinene co-treated with Ozone] results in increased oxidation of SEC24C mRNA (PMID 32699268)
- [Air Pollutants results in increased abundance of [Acrolein co-treated with methacrylaldehyde co-treated with alpha-pinene co-treated with Ozone]] which results in increased oxidation of SEC24C mRNA (PMID 32699268)
- [Acrolein co-treated with methacrylaldehyde co-treated with alpha-pinene co-treated with Ozone] results in decreased expression of SEC31B mRNA (PMID 32699268)
- [Air Pollutants results in increased abundance of [Acrolein co-treated with methacrylaldehyde co-treated with alpha-pinene co-treated with Ozone]] which results in decreased expression of SEC31B mRNA (PMID 32699268)
- [Acrolein co-treated with methacrylaldehyde co-treated with alpha-pinene co-treated with Ozone] results in increased oxidation of SEH1L mRNA (PMID 32699268)
- [Air Pollutants results in increased abundance of [Acrolein co-treated with methacrylaldehyde co-treated with alpha-pinene co-treated with Ozone]] which results in increased oxidation of SEH1L mRNA (PMID 32699268)
- [Acrolein co-treated with methacrylaldehyde co-treated with alpha-pinene co-treated with Ozone] results in increased oxidation of SELENBP1 mRNA (PMID 32699268)
- [Air Pollutants results in increased abundance of [Acrolein co-treated with methacrylaldehyde co-treated with alpha-pinene co-treated with Ozone]] which results in increased oxidation of SELENBP1 mRNA (PMID 32699268)
- [Acrolein co-treated with methacrylaldehyde co-treated with alpha-pinene co-treated with Ozone] results in decreased expression of SEMA3F mRNA (PMID 32699268)
- [Air Pollutants results in increased abundance of [Acrolein co-treated with methacrylaldehyde co-treated with alpha-pinene co-treated with Ozone]] which results in decreased expression of SEMA3F mRNA (PMID 32699268)
- [Acrolein co-treated with methacrylaldehyde co-treated with alpha-pinene co-treated with Ozone] results in decreased expression of SEMA4F mRNA (PMID 32699268)
- [Air Pollutants results in increased abundance of [Acrolein co-treated with methacrylaldehyde co-treated with alpha-pinene co-treated with Ozone]] which results in decreased expression of SEMA4F mRNA (PMID 32699268)
- [Acrolein co-treated with methacrylaldehyde co-treated with alpha-pinene co-treated with Ozone] results in decreased expression of SENP6 mRNA (PMID 32699268)
- [Air Pollutants results in increased abundance of [Acrolein co-treated with methacrylaldehyde co-treated with alpha-pinene co-treated with Ozone]] which results in decreased expression of SENP6 mRNA (PMID 32699268)
- [Acrolein co-treated with methacrylaldehyde co-treated with alpha-pinene co-treated with Ozone] results in increased oxidation of SEPTIN2 mRNA (PMID 32699268)
- [Air Pollutants results in increased abundance of [Acrolein co-treated with methacrylaldehyde co-treated with alpha-pinene co-treated with Ozone]] which results in increased oxidation of SEPTIN2 mRNA (PMID 32699268)
- [Acrolein co-treated with methacrylaldehyde co-treated with alpha-pinene co-treated with Ozone] results in increased oxidation of SEPTIN4 mRNA (PMID 32699268)
- [Air Pollutants results in increased abundance of [Acrolein co-treated with methacrylaldehyde co-treated with alpha-pinene co-treated with Ozone]] which results in increased oxidation of SEPTIN4 mRNA (PMID 32699268)
- [Acrolein co-treated with methacrylaldehyde co-treated with alpha-pinene co-treated with Ozone] results in increased oxidation of SEPTIN8 mRNA (PMID 32699268)
- [Air Pollutants results in increased abundance of [Acrolein co-treated with methacrylaldehyde co-treated with alpha-pinene co-treated with Ozone]] which results in increased oxidation of SEPTIN8 mRNA (PMID 32699268)
- [Acrolein co-treated with methacrylaldehyde co-treated with alpha-pinene co-treated with Ozone] affects the expression of SEPTIN9 mRNA (PMID 32699268)
- [Air Pollutants results in increased abundance of [Acrolein co-treated with methacrylaldehyde co-treated with alpha-pinene co-treated with Ozone]] which affects the expression of SEPTIN9 mRNA (PMID 32699268)
- [Acrolein co-treated with methacrylaldehyde co-treated with alpha-pinene co-treated with Ozone] results in decreased expression of SERAC1 mRNA (PMID 32699268)
- [Air Pollutants results in increased abundance of [Acrolein co-treated with methacrylaldehyde co-treated with alpha-pinene co-treated with Ozone]] which results in decreased expression of SERAC1 mRNA (PMID 32699268)
- [Acrolein co-treated with methacrylaldehyde co-treated with alpha-pinene co-treated with Ozone] results in increased expression of SERF2 mRNA (PMID 32699268)
- [Air Pollutants results in increased abundance of [Acrolein co-treated with methacrylaldehyde co-treated with alpha-pinene co-treated with Ozone]] which results in increased expression of SERF2 mRNA (PMID 32699268)
- [Acrolein co-treated with methacrylaldehyde co-treated with alpha-pinene co-treated with Ozone] results in decreased expression of SERHL2 mRNA (PMID 32699268)
- [Air Pollutants results in increased abundance of [Acrolein co-treated with methacrylaldehyde co-treated with alpha-pinene co-treated with Ozone]] which results in decreased expression of SERHL2 mRNA (PMID 32699268)
- [Acrolein co-treated with methacrylaldehyde co-treated with alpha-pinene co-treated with Ozone] results in increased oxidation of SERINC3 mRNA (PMID 32699268)
- [Air Pollutants results in increased abundance of [Acrolein co-treated with methacrylaldehyde co-treated with alpha-pinene co-treated with Ozone]] which results in increased oxidation of SERINC3 mRNA (PMID 32699268)
- [Acrolein co-treated with methacrylaldehyde co-treated with alpha-pinene co-treated with Ozone] results in decreased expression of and results in increased oxidation of SETD6 mRNA (PMID 32699268)
- [Air Pollutants results in increased abundance of [Acrolein co-treated with methacrylaldehyde co-treated with alpha-pinene co-treated with Ozone]] which results in decreased expression of and results in increased oxidation of SETD6 mRNA (PMID 32699268)
- [Acrolein co-treated with methacrylaldehyde co-treated with alpha-pinene co-treated with Ozone] results in decreased expression of and results in increased oxidation of SF1 mRNA (PMID 32699268)
- [Air Pollutants results in increased abundance of [Acrolein co-treated with methacrylaldehyde co-treated with alpha-pinene co-treated with Ozone]] which results in decreased expression of and results in increased oxidation of SF1 mRNA (PMID 32699268)
- [Acrolein co-treated with methacrylaldehyde co-treated with alpha-pinene co-treated with Ozone] results in increased expression of SF3B4 mRNA (PMID 32699268)
- [Air Pollutants results in increased abundance of [Acrolein co-treated with methacrylaldehyde co-treated with alpha-pinene co-treated with Ozone]] which results in increased expression of SF3B4 mRNA (PMID 32699268)
- [Acrolein co-treated with methacrylaldehyde co-treated with alpha-pinene co-treated with Ozone] results in decreased expression of SFPQ mRNA (PMID 32699268)
- [Air Pollutants results in increased abundance of [Acrolein co-treated with methacrylaldehyde co-treated with alpha-pinene co-treated with Ozone]] which results in decreased expression of SFPQ mRNA (PMID 32699268)
- [Acrolein co-treated with methacrylaldehyde co-treated with alpha-pinene co-treated with Ozone] results in decreased expression of SFT2D2 mRNA (PMID 32699268)
- [Air Pollutants results in increased abundance of [Acrolein co-treated with methacrylaldehyde co-treated with alpha-pinene co-treated with Ozone]] which results in decreased expression of SFT2D2 mRNA (PMID 32699268)
- [Acrolein co-treated with methacrylaldehyde co-treated with alpha-pinene co-treated with Ozone] affects the expression of SFXN3 mRNA (PMID 32699268)
- [Air Pollutants results in increased abundance of [Acrolein co-treated with methacrylaldehyde co-treated with alpha-pinene co-treated with Ozone]] which affects the expression of SFXN3 mRNA (PMID 32699268)
- [Acrolein co-treated with methacrylaldehyde co-treated with alpha-pinene co-treated with Ozone] results in increased oxidation of SFXN5 mRNA (PMID 32699268)
- [Air Pollutants results in increased abundance of [Acrolein co-treated with methacrylaldehyde co-treated with alpha-pinene co-treated with Ozone]] which results in increased oxidation of SFXN5 mRNA (PMID 32699268)
- [Acrolein co-treated with methacrylaldehyde co-treated with alpha-pinene co-treated with Ozone] results in increased expression of SGMS1 mRNA (PMID 32699268)
- [Air Pollutants results in increased abundance of [Acrolein co-treated with methacrylaldehyde co-treated with alpha-pinene co-treated with Ozone]] which results in increased expression of SGMS1 mRNA (PMID 32699268)
- [Acrolein co-treated with methacrylaldehyde co-treated with alpha-pinene co-treated with Ozone] results in increased oxidation of SGSM3 mRNA (PMID 32699268)
- [Air Pollutants results in increased abundance of [Acrolein co-treated with methacrylaldehyde co-treated with alpha-pinene co-treated with Ozone]] which results in increased oxidation of SGSM3 mRNA (PMID 32699268)
- [Acrolein co-treated with methacrylaldehyde co-treated with alpha-pinene co-treated with Ozone] results in increased oxidation of SH2B1 mRNA (PMID 32699268)
- [Air Pollutants results in increased abundance of [Acrolein co-treated with methacrylaldehyde co-treated with alpha-pinene co-treated with Ozone]] which results in increased oxidation of SH2B1 mRNA (PMID 32699268)
- [Acrolein co-treated with methacrylaldehyde co-treated with alpha-pinene co-treated with Ozone] results in increased oxidation of SH3BGRL mRNA (PMID 32699268)
- [Air Pollutants results in increased abundance of [Acrolein co-treated with methacrylaldehyde co-treated with alpha-pinene co-treated with Ozone]] which results in increased oxidation of SH3BGRL mRNA (PMID 32699268)
- [Acrolein co-treated with methacrylaldehyde co-treated with alpha-pinene co-treated with Ozone] results in decreased expression of SH3BP4 mRNA (PMID 32699268)
- [Air Pollutants results in increased abundance of [Acrolein co-treated with methacrylaldehyde co-treated with alpha-pinene co-treated with Ozone]] which results in decreased expression of SH3BP4 mRNA (PMID 32699268)
- [Acrolein co-treated with methacrylaldehyde co-treated with alpha-pinene co-treated with Ozone] results in increased oxidation of SH3GL1 mRNA (PMID 32699268)
- [Air Pollutants results in increased abundance of [Acrolein co-treated with methacrylaldehyde co-treated with alpha-pinene co-treated with Ozone]] which results in increased oxidation of SH3GL1 mRNA (PMID 32699268)
- [Acrolein co-treated with methacrylaldehyde co-treated with alpha-pinene co-treated with Ozone] results in increased expression of SHMT1 mRNA (PMID 32699268)
- [Air Pollutants results in increased abundance of [Acrolein co-treated with methacrylaldehyde co-treated with alpha-pinene co-treated with Ozone]] which results in increased expression of SHMT1 mRNA (PMID 32699268)
- [Acrolein co-treated with methacrylaldehyde co-treated with alpha-pinene co-treated with Ozone] results in increased expression of and results in increased oxidation of SHMT2 mRNA (PMID 32699268)
- [Air Pollutants results in increased abundance of [Acrolein co-treated with methacrylaldehyde co-treated with alpha-pinene co-treated with Ozone]] which results in increased expression of and results in increased oxidation of SHMT2 mRNA (PMID 32699268)
- [Acrolein co-treated with methacrylaldehyde co-treated with alpha-pinene co-treated with Ozone] results in increased oxidation of SHQ1 mRNA (PMID 32699268)
- [Air Pollutants results in increased abundance of [Acrolein co-treated with methacrylaldehyde co-treated with alpha-pinene co-treated with Ozone]] which results in increased oxidation of SHQ1 mRNA (PMID 32699268)
- [Acrolein co-treated with methacrylaldehyde co-treated with alpha-pinene co-treated with Ozone] results in decreased expression of and results in increased oxidation of SIPA1 mRNA (PMID 32699268)
- [Air Pollutants results in increased abundance of [Acrolein co-treated with methacrylaldehyde co-treated with alpha-pinene co-treated with Ozone]] which results in decreased expression of and results in increased oxidation of SIPA1 mRNA (PMID 32699268)
- [Acrolein co-treated with methacrylaldehyde co-treated with alpha-pinene co-treated with Ozone] results in decreased expression of SIPA1L1 mRNA (PMID 32699268)
- [Air Pollutants results in increased abundance of [Acrolein co-treated with methacrylaldehyde co-treated with alpha-pinene co-treated with Ozone]] which results in decreased expression of SIPA1L1 mRNA (PMID 32699268)
- [Acrolein co-treated with methacrylaldehyde co-treated with alpha-pinene co-treated with Ozone] results in decreased expression of SIRT7 mRNA (PMID 32699268)
- [Air Pollutants results in increased abundance of [Acrolein co-treated with methacrylaldehyde co-treated with alpha-pinene co-treated with Ozone]] which results in decreased expression of SIRT7 mRNA (PMID 32699268)
- [Acrolein co-treated with methacrylaldehyde co-treated with alpha-pinene co-treated with Ozone] results in increased oxidation of SIVA1 mRNA (PMID 32699268)
- [Air Pollutants results in increased abundance of [Acrolein co-treated with methacrylaldehyde co-treated with alpha-pinene co-treated with Ozone]] which results in increased oxidation of SIVA1 mRNA (PMID 32699268)
- [Acrolein co-treated with methacrylaldehyde co-treated with alpha-pinene co-treated with Ozone] results in increased expression of SKIC8 mRNA (PMID 32699268)
- [Air Pollutants results in increased abundance of [Acrolein co-treated with methacrylaldehyde co-treated with alpha-pinene co-treated with Ozone]] which results in increased expression of SKIC8 mRNA (PMID 32699268)
- [Acrolein co-treated with methacrylaldehyde co-treated with alpha-pinene co-treated with Ozone] results in decreased expression of SLC16A3 mRNA (PMID 32699268)
- [Air Pollutants results in increased abundance of [Acrolein co-treated with methacrylaldehyde co-treated with alpha-pinene co-treated with Ozone]] which results in decreased expression of SLC16A3 mRNA (PMID 32699268)
- [Acrolein co-treated with methacrylaldehyde co-treated with alpha-pinene co-treated with Ozone] results in increased expression of SLC16A4 mRNA (PMID 32699268)
- [Air Pollutants results in increased abundance of [Acrolein co-treated with methacrylaldehyde co-treated with alpha-pinene co-treated with Ozone]] which results in increased expression of SLC16A4 mRNA (PMID 32699268)
- [Acrolein co-treated with methacrylaldehyde co-treated with alpha-pinene co-treated with Ozone] results in decreased expression of SLC16A6 mRNA (PMID 32699268)
- [Air Pollutants results in increased abundance of [Acrolein co-treated with methacrylaldehyde co-treated with alpha-pinene co-treated with Ozone]] which results in decreased expression of SLC16A6 mRNA (PMID 32699268)
- [Acrolein co-treated with methacrylaldehyde co-treated with alpha-pinene co-treated with Ozone] results in decreased expression of SLC16A7 mRNA (PMID 32699268)
- [Air Pollutants results in increased abundance of [Acrolein co-treated with methacrylaldehyde co-treated with alpha-pinene co-treated with Ozone]] which results in decreased expression of SLC16A7 mRNA (PMID 32699268)
- [Acrolein co-treated with methacrylaldehyde co-treated with alpha-pinene co-treated with Ozone] results in increased oxidation of SLC20A1 mRNA (PMID 32699268)
- [Air Pollutants results in increased abundance of [Acrolein co-treated with methacrylaldehyde co-treated with alpha-pinene co-treated with Ozone]] which results in increased oxidation of SLC20A1 mRNA (PMID 32699268)
- [Acrolein co-treated with methacrylaldehyde co-treated with alpha-pinene co-treated with Ozone] results in increased expression of SLC20A2 mRNA (PMID 32699268)
- [Air Pollutants results in increased abundance of [Acrolein co-treated with methacrylaldehyde co-treated with alpha-pinene co-treated with Ozone]] which results in increased expression of SLC20A2 mRNA (PMID 32699268)
- [Acrolein co-treated with methacrylaldehyde co-treated with alpha-pinene co-treated with Ozone] results in increased expression of SLC24A1 mRNA (PMID 32699268)
- [Air Pollutants results in increased abundance of [Acrolein co-treated with methacrylaldehyde co-treated with alpha-pinene co-treated with Ozone]] which results in increased expression of SLC24A1 mRNA (PMID 32699268)
- [Acrolein co-treated with methacrylaldehyde co-treated with alpha-pinene co-treated with Ozone] results in increased oxidation of SLC25A13 mRNA (PMID 32699268)
- [Air Pollutants results in increased abundance of [Acrolein co-treated with methacrylaldehyde co-treated with alpha-pinene co-treated with Ozone]] which results in increased oxidation of SLC25A13 mRNA (PMID 32699268)
- [Acrolein co-treated with methacrylaldehyde co-treated with alpha-pinene co-treated with Ozone] results in increased oxidation of SLC25A22 mRNA (PMID 32699268)
- [Air Pollutants results in increased abundance of [Acrolein co-treated with methacrylaldehyde co-treated with alpha-pinene co-treated with Ozone]] which results in increased oxidation of SLC25A22 mRNA (PMID 32699268)
- [Acrolein co-treated with methacrylaldehyde co-treated with alpha-pinene co-treated with Ozone] results in decreased expression of SLC25A25 mRNA (PMID 32699268)
- [Air Pollutants results in increased abundance of [Acrolein co-treated with methacrylaldehyde co-treated with alpha-pinene co-treated with Ozone]] which results in decreased expression of SLC25A25 mRNA (PMID 32699268)
- [Acrolein co-treated with methacrylaldehyde co-treated with alpha-pinene co-treated with Ozone] results in increased expression of SLC25A3 mRNA (PMID 32699268)
- [Air Pollutants results in increased abundance of [Acrolein co-treated with methacrylaldehyde co-treated with alpha-pinene co-treated with Ozone]] which results in increased expression of SLC25A3 mRNA (PMID 32699268)
- [Acrolein co-treated with methacrylaldehyde co-treated with alpha-pinene co-treated with Ozone] results in decreased expression of SLC25A32 mRNA (PMID 32699268)
- [Air Pollutants results in increased abundance of [Acrolein co-treated with methacrylaldehyde co-treated with alpha-pinene co-treated with Ozone]] which results in decreased expression of SLC25A32 mRNA (PMID 32699268)
- [Acrolein co-treated with methacrylaldehyde co-treated with alpha-pinene co-treated with Ozone] results in increased oxidation of SLC25A36 mRNA (PMID 32699268)
- [Air Pollutants results in increased abundance of [Acrolein co-treated with methacrylaldehyde co-treated with alpha-pinene co-treated with Ozone]] which results in increased oxidation of SLC25A36 mRNA (PMID 32699268)
- [Acrolein co-treated with methacrylaldehyde co-treated with alpha-pinene co-treated with Ozone] results in decreased expression of SLC25A37 mRNA (PMID 32699268)
- [Air Pollutants results in increased abundance of [Acrolein co-treated with methacrylaldehyde co-treated with alpha-pinene co-treated with Ozone]] which results in decreased expression of SLC25A37 mRNA (PMID 32699268)
- [Acrolein co-treated with methacrylaldehyde co-treated with alpha-pinene co-treated with Ozone] results in decreased expression of SLC25A44 mRNA (PMID 32699268)
- [Air Pollutants results in increased abundance of [Acrolein co-treated with methacrylaldehyde co-treated with alpha-pinene co-treated with Ozone]] which results in decreased expression of SLC25A44 mRNA (PMID 32699268)
- [Acrolein co-treated with methacrylaldehyde co-treated with alpha-pinene co-treated with Ozone] results in increased oxidation of SLC25A5 mRNA (PMID 32699268)
- [Air Pollutants results in increased abundance of [Acrolein co-treated with methacrylaldehyde co-treated with alpha-pinene co-treated with Ozone]] which results in increased oxidation of SLC25A5 mRNA (PMID 32699268)
- [Acrolein co-treated with methacrylaldehyde co-treated with alpha-pinene co-treated with Ozone] results in increased expression of SLC26A11 mRNA (PMID 32699268)
- [Air Pollutants results in increased abundance of [Acrolein co-treated with methacrylaldehyde co-treated with alpha-pinene co-treated with Ozone]] which results in increased expression of SLC26A11 mRNA (PMID 32699268)
- [Acrolein co-treated with methacrylaldehyde co-treated with alpha-pinene co-treated with Ozone] results in increased oxidation of SLC26A6 mRNA (PMID 32699268)
- [Air Pollutants results in increased abundance of [Acrolein co-treated with methacrylaldehyde co-treated with alpha-pinene co-treated with Ozone]] which results in increased oxidation of SLC26A6 mRNA (PMID 32699268)
- [Acrolein co-treated with methacrylaldehyde co-treated with alpha-pinene co-treated with Ozone] results in decreased expression of SLC29A1 mRNA (PMID 32699268)
- [Air Pollutants results in increased abundance of [Acrolein co-treated with methacrylaldehyde co-treated with alpha-pinene co-treated with Ozone]] which results in decreased expression of SLC29A1 mRNA (PMID 32699268)
- [Acrolein co-treated with methacrylaldehyde co-treated with alpha-pinene co-treated with Ozone] results in increased expression of SLC29A2 mRNA (PMID 32699268)
- [Air Pollutants results in increased abundance of [Acrolein co-treated with methacrylaldehyde co-treated with alpha-pinene co-treated with Ozone]] which results in increased expression of SLC29A2 mRNA (PMID 32699268)
- [Acrolein co-treated with methacrylaldehyde co-treated with alpha-pinene co-treated with Ozone] results in increased oxidation of SLC30A6 mRNA (PMID 32699268)
- [Air Pollutants results in increased abundance of [Acrolein co-treated with methacrylaldehyde co-treated with alpha-pinene co-treated with Ozone]] which results in increased oxidation of SLC30A6 mRNA (PMID 32699268)
- [Acrolein co-treated with methacrylaldehyde co-treated with alpha-pinene co-treated with Ozone] results in increased oxidation of SLC35A1 mRNA (PMID 32699268)
- [Air Pollutants results in increased abundance of [Acrolein co-treated with methacrylaldehyde co-treated with alpha-pinene co-treated with Ozone]] which results in increased oxidation of SLC35A1 mRNA (PMID 32699268)
- [Acrolein co-treated with methacrylaldehyde co-treated with alpha-pinene co-treated with Ozone] results in increased oxidation of SLC35B2 mRNA (PMID 32699268)
- [Air Pollutants results in increased abundance of [Acrolein co-treated with methacrylaldehyde co-treated with alpha-pinene co-treated with Ozone]] which results in increased oxidation of SLC35B2 mRNA (PMID 32699268)
- [Acrolein co-treated with methacrylaldehyde co-treated with alpha-pinene co-treated with Ozone] results in increased oxidation of SLC35E1 mRNA (PMID 32699268)
- [Air Pollutants results in increased abundance of [Acrolein co-treated with methacrylaldehyde co-treated with alpha-pinene co-treated with Ozone]] which results in increased oxidation of SLC35E1 mRNA (PMID 32699268)
- [Acrolein co-treated with methacrylaldehyde co-treated with alpha-pinene co-treated with Ozone] results in increased oxidation of SLC35F5 mRNA (PMID 32699268)
- [Air Pollutants results in increased abundance of [Acrolein co-treated with methacrylaldehyde co-treated with alpha-pinene co-treated with Ozone]] which results in increased oxidation of SLC35F5 mRNA (PMID 32699268)
- [Acrolein co-treated with methacrylaldehyde co-treated with alpha-pinene co-treated with Ozone] results in decreased expression of and results in increased oxidation of SLC37A3 mRNA (PMID 32699268)
- [Air Pollutants results in increased abundance of [Acrolein co-treated with methacrylaldehyde co-treated with alpha-pinene co-treated with Ozone]] which results in decreased expression of and results in increased oxidation of SLC37A3 mRNA (PMID 32699268)
- [Acrolein co-treated with methacrylaldehyde co-treated with alpha-pinene co-treated with Ozone] affects the expression of SLC37A4 mRNA (PMID 32699268)
- [Air Pollutants results in increased abundance of [Acrolein co-treated with methacrylaldehyde co-treated with alpha-pinene co-treated with Ozone]] which affects the expression of SLC37A4 mRNA (PMID 32699268)
- [Acrolein co-treated with methacrylaldehyde co-treated with alpha-pinene co-treated with Ozone] results in decreased expression of SLC38A12 mRNA (PMID 32699268)
- [Air Pollutants results in increased abundance of [Acrolein co-treated with methacrylaldehyde co-treated with alpha-pinene co-treated with Ozone]] which results in decreased expression of SLC38A12 mRNA (PMID 32699268)
- [Acrolein co-treated with methacrylaldehyde co-treated with alpha-pinene co-treated with Ozone] affects the expression of SLC38A2 mRNA (PMID 32699268)
- [Air Pollutants results in increased abundance of [Acrolein co-treated with methacrylaldehyde co-treated with alpha-pinene co-treated with Ozone]] which affects the expression of SLC38A2 mRNA (PMID 32699268)
- [Acrolein co-treated with methacrylaldehyde co-treated with alpha-pinene co-treated with Ozone] results in increased oxidation of SLC38A5 mRNA (PMID 32699268)
- [Air Pollutants results in increased abundance of [Acrolein co-treated with methacrylaldehyde co-treated with alpha-pinene co-treated with Ozone]] which results in increased oxidation of SLC38A5 mRNA (PMID 32699268)
- [Acrolein co-treated with methacrylaldehyde co-treated with alpha-pinene co-treated with Ozone] results in increased oxidation of SLC39A10 mRNA (PMID 32699268)
- [Air Pollutants results in increased abundance of [Acrolein co-treated with methacrylaldehyde co-treated with alpha-pinene co-treated with Ozone]] which results in increased oxidation of SLC39A10 mRNA (PMID 32699268)
